One subsystem of iECDH1ME8569_1439, a genome-scale metabolic model of Escherichia coli DH1: 26 reactions and 23 genes.
The model file names no subsystems; reactions are grouped by the subsystem or pathway that their identifiers have in BiGG, VMH, KEGG or MetaCyc, so a group may be only a fragment of its pathway.

- L-Aspartate + Carbamoyl phosphate => N-Carbamoyl-L-aspartate + H+ + Phosphate in the cytosol. Aspartate carbamoyltransferase (EC 2.1.3.2), encoded by (pyrI [ECDH1ME8569_4100] and pyrB [ECDH1ME8569_4101]) or pyrB [ECDH1ME8569_4101].
- (S)-Dihydroorotate + H2O <=> N-Carbamoyl-L-aspartate + H+ in the cytosol. Dihydroorotase (EC 3.5.2.3), encoded by pyrC [ECDH1ME8569_0997].
- ATP + L-Glutamine + H2O + UTP => ADP + CTP + L-Glutamate + 2 H+ + Phosphate in the cytosol. CTP synthase (glutamine) (EC 6.3.4.2), encoded by pyrG [ECDH1ME8569_2690].
- (S)-Dihydroorotate + Ubiquinone-8 => Orotate + Ubiquinol-8 in the cytosol. Dihydoorotic acid dehydrogenase (quinone8), encoded by pyrD [ECDH1ME8569_0896].
- Orotidine 5'-phosphate + Diphosphate <=> Orotate + 5-Phospho-alpha-D-ribose 1-diphosphate in the cytosol. Orotate phosphoribosyltransferase (EC 2.4.2.10), encoded by pyrE [ECDH1ME8569_3527].
- L-Glutamine + H2O + 5-Phospho-alpha-D-ribose 1-diphosphate => L-Glutamate + Diphosphate + 5-Phospho-beta-D-ribosylamine in the cytosol. Glutamine phosphoribosyldiphosphate amidotransferase (EC 2.4.2.14), encoded by purF [ECDH1ME8569_2250].
- ATP + Glycine + 5-Phospho-beta-D-ribosylamine <=> ADP + N1-(5-Phospho-D-ribosyl)glycinamide + H+ + Phosphate in the cytosol. Phosphoribosylglycinamide synthase (EC 6.3.4.13), encoded by purD [ECDH1ME8569_3865].
- 10-Formyltetrahydrofolate + N1-(5-Phospho-D-ribosyl)glycinamide <=> N2-Formyl-N1-(5-phospho-D-ribosyl)glycinamide + H+ + 5,6,7,8-Tetrahydrofolate in the cytosol. Phosphoribosylglycinamide formyltransferase (EC 2.1.2.2), encoded by purN [ECDH1ME8569_2426].
- ATP + N2-Formyl-N1-(5-phospho-D-ribosyl)glycinamide + L-Glutamine + H2O => ADP + 2-(Formamido)-N1-(5-phospho-D-ribosyl)acetamidine + L-Glutamate + H+ + Phosphate in the cytosol. Phosphoribosylformylglycinamidine synthase (EC 6.3.5.3), encoded by purL [ECDH1ME8569_2484].
- ATP + 2-(Formamido)-N1-(5-phospho-D-ribosyl)acetamidine => ADP + 5-amino-1-(5-phospho-D-ribosyl)imidazole + 2 H+ + Phosphate in the cytosol. Phosphoribosylaminoimidazole synthase (EC 6.3.3.1), encoded by purM [ECDH1ME8569_2425].
- 5-amino-1-(5-phospho-D-ribosyl)imidazole + ATP + Bicarbonate => 5-phosphoribosyl-5-carboxyaminoimidazole + ADP + H+ + Phosphate in the cytosol. Phosphoribosylaminoimidazole carboxylase (EC 6.3.4.18), encoded by purK [ECDH1ME8569_0507].
- 5-amino-1-(5-phospho-D-ribosyl)imidazole-4-carboxylate <=> 5-phosphoribosyl-5-carboxyaminoimidazole in the cytosol. Phosphoribosylaminoimidazole carboxylase (mutase rxn) (EC 5.4.99.18), encoded by purE [ECDH1ME8569_0508].
- 10-Formyltetrahydrofolate + 5-Amino-1-(5-Phospho-D-ribosyl)imidazole-4-carboxamide <=> 5-Formamido-1-(5-phospho-D-ribosyl)imidazole-4-carboxamide + 5,6,7,8-Tetrahydrofolate in the cytosol. Phosphoribosylaminoimidazolecarboxamide formyltransferase (EC 2.1.2.3), encoded by purH [ECDH1ME8569_3866].
- H2O + IMP <=> 5-Formamido-1-(5-phospho-D-ribosyl)imidazole-4-carboxamide in the cytosol. IMP cyclohydrolase (EC 2.1.2.3, 3.5.4.10), encoded by purH [ECDH1ME8569_3866].
- ATP + Formate + N1-(5-Phospho-D-ribosyl)glycinamide => ADP + N2-Formyl-N1-(5-phospho-D-ribosyl)glycinamide + H+ + Phosphate in the cytosol. GAR transformylase-T (EC 2.1.2.-), encoded by purT [ECDH1ME8569_1795].
- (S)-Dihydroorotate + Menaquinone 8 => Menaquinol 8 + Orotate in the cytosol. Dihydroorotic acid (menaquinone-8), encoded by pyrD [ECDH1ME8569_0896].
- H+ + Orotidine 5'-phosphate => CO2 + UMP in the cytosol. Orotidine-5'-phosphate decarboxylase (EC 4.1.1.23), encoded by pyrF [ECDH1ME8569_1222].
- 5-amino-1-(5-phospho-D-ribosyl)imidazole-4-carboxylate + L-Aspartate + ATP => (S)-2-[5-Amino-1-(5-phospho-D-ribosyl)imidazole-4-carboxamido]succinate + ADP + H+ + Phosphate in the cytosol. Phosphoribosylaminoimidazolesuccinocarboxamide synthase (EC 6.3.2.6), encoded by purC [ECDH1ME8569_2402].
- (S)-2-[5-Amino-1-(5-phospho-D-ribosyl)imidazole-4-carboxamido]succinate <=> 5-Amino-1-(5-Phospho-D-ribosyl)imidazole-4-carboxamide + Fumarate in the cytosol. Adenylosuccinate lyase (EC 4.3.2.2), encoded by purB [ECDH1ME8569_1066].
- N6-(1,2-Dicarboxyethyl)-AMP <=> AMP + Fumarate in the cytosol. Adenylsuccinate lyase (EC 4.3.2.2), encoded by purB [ECDH1ME8569_1066].
- (S)-Dihydroorotate + Fumarate => Orotate + Succinate in the cytosol. Fumarate dependent DHORD (EC 1.3.98.1), no gene assigned.
- 5-amino-1-(5-phospho-D-ribosyl)imidazole-4-carboxylate + L-Aspartate + ATP <=> (S)-2-[5-Amino-1-(5-phospho-D-ribosyl)imidazole-4-carboxamido]succinate + ADP + H+ + Phosphate in the cytosol. Phosphoribosylaminoimidazolesuccinocarboxamide synthase (EC 6.3.2.6), encoded by EcDH1_1193.
- L-Aspartate + GTP + IMP => N6-(1,2-Dicarboxyethyl)-AMP + GDP + 2 H+ + Phosphate in the cytosol. Adenylosuccinate synthase (EC 6.3.4.4), encoded by purA [ECDH1ME8569_4034].
- GMP + 2 H+ + NADPH => IMP + NADP+ + Ammonium in the cytosol. GMP reductase (EC 1.7.1.7), encoded by ECDH1ME8569_o0003.
- H2O + IMP + NAD+ => H+ + NADH + Xanthosine 5'-phosphate in the cytosol. IMP dehydrogenase (EC 1.1.1.205), encoded by guaB [ECDH1ME8569_2435].
- ATP + L-Glutamine + H2O + Xanthosine 5'-phosphate => AMP + L-Glutamate + GMP + 2 H+ + Diphosphate in the cytosol. GMP synthase (EC 6.3.5.2), encoded by guaA [ECDH1ME8569_2434].

Genes: purB, purA, pyrI, pyrB, pyrG, pyrD, purH, pyrC, purK, purE, purN, purT, purF, ECDH1ME8569_o0003, guaA, guaB, pyrF, pyrE, purD, purM, purC, purL, EcDH1_1193

Subsystem: Purine and Pyrimidine Biosynthesis